mugineic acid,2-oxoglutarate:oxygen oxidoreductase (3-hydroxylating)
KEGG reaction R07186

Equation
Mugineic acid + 2-Oxoglutarate + Oxygen <=> 3-Epihydroxymugineic acid + Succinate + CO2

Compounds
Oxygen (C00007, O2)
CO2 (C00011, CO2)
2-Oxoglutarate (C00026, C5H6O5)
Succinate (C00042, C4H6O4)
Mugineic acid (C15500, C12H20N2O8)
3-Epihydroxymugineic acid (C15501, C12H20N2O9)

Substrate-product pairs
Mugineic acid / 3-Epihydroxymugineic acid (RC00661)

Pathways
Biosynthesis of various plant secondary metabolites (map00999)
Metabolic pathways (map01100)
Biosynthesis of secondary metabolites (map01110)

Modules
Mugineic acid biosynthesis, methionine => 3-epihydroxymugineic acid (M00953)

Enzymes
mugineic-acid 3-dioxygenase (EC 1.14.11.25)

Orthologs
2'-deoxymugineic-acid 2'-dioxygenase / mugineic-acid 3-dioxygenase (IDS3_2, K18054)

Cross-references
RHEA: 14512
